Organism: Mus musculus

Receptors in cell-cell communication lists:
1. [this ligand]: listed by CellChatDB v2; PCDH signalling; cell-cell contact; PMID 35253643, 32694982

Ligand: Pcdha3